Lipoprotein biosynthesis (diacylglyceryl transfer) in Mycoplasmopsis pulmonis (strain UAB CTIP) (Mycoplasma pulmonis)

Class: Protein modification

Member: Phosphatidylglycerol--prolipoprotein diacylglyceryl transferase, gene lgt (MYPU_7120), UniProt Q98PL0, EC 2.5.1.145
  L-cysteinyl-[prolipoprotein] + a 1,2-diacyl-sn-glycero-3-phospho-(1'-sn-glycerol) = an S-1,2-diacyl-sn-glyceryl-L-cysteinyl-[prolipoprotein] + sn-glycerol 1-phosphate + H(+) [RHEA:56712]
  Location: Cell membrane; Multi-pass membrane protein
  Evidence for the pathway: by sequence model
